A compound

Properties
  Formula: C11H8O3
  Exact mass: 188.0473
  Mol weight: 188.18

Reactions
  this compound + Oxygen <=> (3E)-4-(2-Carboxyphenyl)-2-oxobut-3-enoate (R03466, EC 1.13.11.38)
  this compound + NADH + H+ + Oxygen <=> Naphthalene-1,2-diol + CO2 + NAD+ + H2O (R05632, EC 1.14.13.1, 1.14.13.135)
  1-Hydroxy-2-naphthaldehyde + NAD+ + H2O <=> this compound + NADH + H+ (R05649, EC 1.2.1.-)
  2-Naphthoic acid + FADH2 + Oxygen <=> this compound + FAD + H2O (R06902)
  this compound + Oxygen <=> (3Z)-4-(2-Carboxyphenyl)-2-oxobut-3-enoate (R07657, EC 1.13.11.38)
  this compound + NADPH + H+ + Oxygen <=> Naphthalene-1,2-diol + NADP+ + H2O + CO2 (R09818, EC 1.14.13.135)

Pathways
  Polycyclic aromatic hydrocarbon degradation (map00624)
  Naphthalene degradation (map00626)
  Metabolic pathways (map01100)
  Microbial metabolism in diverse environments (map01120)
  Degradation of aromatic compounds (map01220)

The compound described above: 1-Hydroxy-2-naphthoate
KEGG compound C03203
Also called: 1-Hydroxy-2-naphthoic acid; 1-Naphthol-2-carboxylic acid

Cross-references
  CAS: 86-48-6
  PubChem: 6079
  PDB-CCD: 1HN[PDBj]
  NIKKAJI: J4.260I
